Organism: Homo sapiens
Source: MitoCarta3.0 (Rath et al. 2021, PMID:33174596)

Metals and cofactors (122):
HCCS, SCO1, SUOX, SDHB, CYP24A1, COQ7, SIRT5, COQ10A, SIRT3, PCBD2, CYC1, MT-CYB, MTARC2, HSPA9, SPR, COX10, MTARC1, COASY, NDUFAB1, FXN, FABP1, NNT, NAXD, GRPEL1, NMNAT3,
CYP27B1, CYP11B2, QDPR, MIMS2, SLC25A52, CYP27A1, ALAS1, NDUFS2, FECH, COQ10B, FDX1, COQ4, CPT1B, PDSS2, SLC25A38, MOCS1, GRPEL2, KMO, CYB5B, COQ5, ALAS2, NADK2, GLRX5, FTMT, SLC25A28,
FDX2, SLC25A20, COQ8A, NDUFS7, CISD3, NUDT13, NDUFS1, CPT1C, BOLA3, SDHD, PPOX, NUDT19, COQ8B, ABAT, NUBPL, MT-CO1, LIAS, DNA2, IBA57, PDSS1, ISCA2, COX19, SDHC, CYP11B1, SCO2,
PANK2, CHCHD7, ABCB6, AIFM3, ISCA1, ABCB10, ISCU, NDUFV1, RSAD1, CPOX, COQ9, NDUFS8, NAXE, SIRT4, CISD1, SLC25A42, BOLA1, FTH1, TMLHE, CPT2, GLRX2, NUDT8, HSCB, NTHL1, SLC25A37,
ABCB7, LYRM4, NDUFV2, COQ2, NOCT, COQ3, ACO2, CYP11A1, UQCRFS1, COX17, CYCS, COQ6, ETFDH, SLC25A51, NFS1, NFU1, COX11, SLC25A3, COX15, CPT1A, FDXR, KYAT3

Electron carriers (15):
CHDH, CYB5B, CYC1, CYCS, DHODH, ETFA, ETFB, ETFBKMT, ETFDH, ETFRF1, GPD2, MT-CYB, PRODH, PRODH2, SQOR

Carbohydrate (73):
- PDK2 (pyruvate dehydrogenase kinase 2)
- HMGCS2 (3-hydroxy-3-methylglutaryl-CoA synthase 2)
- MMUT (methylmalonyl-CoA mutase)
- SDHA (succinate dehydrogenase complex flavoprotein subunit A)
- SDHB (succinate dehydrogenase complex iron sulfur subunit B)
- IDH3A (isocitrate dehydrogenase (NAD(+)) 3 catalytic subunit alpha)
- LDHD (lactate dehydrogenase D)
- IDH3G (isocitrate dehydrogenase (NAD(+)) 3 non-catalytic subunit gamma)
- PDHX (pyruvate dehydrogenase complex component X)
- OGDHL (oxoglutarate dehydrogenase L)
- AUH (AU RNA binding methylglutaconyl-CoA hydratase)
- ACAT1 (acetyl-CoA acetyltransferase 1)
- MPC1L (mitochondrial pyruvate carrier 1 like)
- SUCLA2 (succinate-CoA ligase ADP-forming subunit beta)
- BDH1 (3-hydroxybutyrate dehydrogenase 1)
- L2HGDH (L-2-hydroxyglutarate dehydrogenase)
- SUCLG2 (succinate-CoA ligase GDP-forming subunit beta)
- SDHC (succinate dehydrogenase complex subunit C)
- CS (citrate synthase)
- PDHA2 (pyruvate dehydrogenase E1 subunit alpha 2)
- ABHD11 (abhydrolase domain containing 11)
- SFXN5 (sideroflexin 5)
- ME3 (malic enzyme 3)
- PDK1 (pyruvate dehydrogenase kinase 1)
- LDHAL6B (lactate dehydrogenase A like 6B)
- HMGCL (3-hydroxy-3-methylglutaryl-CoA lyase)
- IDH2 (isocitrate dehydrogenase (NADP(+)) 2)
- IDH3B (isocitrate dehydrogenase (NAD(+)) 3 non-catalytic subunit beta)
- ACLY (ATP citrate lyase)
- MDH2 (malate dehydrogenase 2)
- MCEE (methylmalonyl-CoA epimerase)
- FAHD1 (FAH domain containing oxaloacetate decarboxylase 1)
- SLC25A11 (solute carrier family 25 member 11)
- PCCB (propionyl-CoA carboxylase subunit beta)
- SLC25A13 (solute carrier family 25 member 13)
- SLC25A12 (solute carrier family 25 member 12)
- PDHB (pyruvate dehydrogenase E1 subunit beta)
- ACO2 (aconitase 2)
- GPD2 (glycerol-3-phosphate dehydrogenase 2)
- OXCT2 (3-oxoacid CoA-transferase 2)
- OXCT1 (3-oxoacid CoA-transferase 1)
- D2HGDH (D-2-hydroxyglutarate dehydrogenase)
- SDHD (succinate dehydrogenase complex subunit D)
- PDHA1 (pyruvate dehydrogenase E1 subunit alpha 1)
- DLST (dihydrolipoamide S-succinyltransferase)
- ME2 (malic enzyme 2)
- PDPR (pyruvate dehydrogenase phosphatase regulatory subunit)
- DLD (dihydrolipoamide dehydrogenase)
- PDK4 (pyruvate dehydrogenase kinase 4)
- GOT2 (glutamic-oxaloacetic transaminase 2)
- FH (fumarate hydratase)
- PCK2 (phosphoenolpyruvate carboxykinase 2, mitochondrial)
- PDP2 (pyruvate dehydrogenase phosphatase catalytic subunit 2)
- PCCA (propionyl-CoA carboxylase subunit alpha)
- MPC1 (mitochondrial pyruvate carrier 1)
- SLC25A1 (solute carrier family 25 member 1)
- HADHB (hydroxyacyl-CoA dehydrogenase trifunctional multienzyme complex subunit beta)
- MPC2 (mitochondrial pyruvate carrier 2)
- PDK3 (pyruvate dehydrogenase kinase 3)
- OGDH (oxoglutarate dehydrogenase)
- ACAA2 (acetyl-CoA acyltransferase 2)
- KGD4 (alpha-ketoglutarate dehydrogenase subunit 4)
- CLYBL (citramalyl-CoA lyase)
- DCXR (dicarbonyl and L-xylulose reductase)
- SUCLG1 (succinate-CoA ligase GDP/ADP-forming subunit alpha)
- NEU4 (neuraminidase 4)
- SLC25A10 (solute carrier family 25 member 10)
- PC (pyruvate carboxylase)
- RPIA (ribose 5-phosphate isomerase A)
- ACOD1 (aconitate decarboxylase 1)
- PDP1 (pyruvate dehydrogenase phosphatase catalytic subunit 1)
- DLAT (dihydrolipoamide S-acetyltransferase)
- GLYCTK (glycerate kinase)

Amino acid (90):
- GCAT (glycine C-acetyltransferase)
- MAOA (monoamine oxidase A)
- SLC25A13 (solute carrier family 25 member 13)
- OTC (ornithine transcarbamylase)
- HIBADH (3-hydroxyisobutyrate dehydrogenase)
- ALDH9A1 (aldehyde dehydrogenase 9 family member A1)
- SLC25A15 (solute carrier family 25 member 15)
- DGLUCY (D-glutamate cyclase)
- HOGA1 (4-hydroxy-2-oxoglutarate aldolase 1)
- GLUD1 (glutamate dehydrogenase 1)
- GLUD2 (glutamate dehydrogenase 2)
- HMGCL (3-hydroxy-3-methylglutaryl-CoA lyase)
- DLD (dihydrolipoamide dehydrogenase)
- COMT (catechol-O-methyltransferase)
- ACAT1 (acetyl-CoA acetyltransferase 1)
- GRHPR (glyoxylate and hydroxypyruvate reductase)
- ALDH6A1 (aldehyde dehydrogenase 6 family member A1)
- BCKDHA (branched chain keto acid dehydrogenase E1 subunit alpha)
- CPS1 (carbamoyl-phosphate synthase 1)
- SLC25A21 (solute carrier family 25 member 21)
- GCDH (glutaryl-CoA dehydrogenase)
- MCCC1 (methylcrotonyl-CoA carboxylase subunit 1)
- SARDH (sarcosine dehydrogenase)
- GPT2 (glutamic--pyruvic transaminase 2)
- MCCC2 (methylcrotonyl-CoA carboxylase subunit 2)
- ETFA (electron transfer flavoprotein subunit alpha)
- SDSL (serine dehydratase like)
- CA5A (carbonic anhydrase 5A)
- DMGDH (dimethylglycine dehydrogenase)
- ALDH18A1 (aldehyde dehydrogenase 18 family member A1)
- AGXT (alanine--glyoxylate aminotransferase)
- BCAT2 (branched chain amino acid transaminase 2)
- CHDH (choline dehydrogenase)
- KMO (kynurenine 3-monooxygenase)
- SLC25A29 (solute carrier family 25 member 29)
- ALDH7A1 (aldehyde dehydrogenase 7 family member A1)
- ARG2 (arginase 2)
- KYAT3 (kynurenine aminotransferase 3)
- AASS (aminoadipate-semialdehyde synthase)
- HADHB (hydroxyacyl-CoA dehydrogenase trifunctional multienzyme complex subunit beta)
- BCKDHB (branched chain keto acid dehydrogenase E1 subunit beta)
- CA5B (carbonic anhydrase 5B)
- SFXN3 (sideroflexin 3)
- SUGCT (succinyl-CoA:glutarate-CoA transferase)
- ETFB (electron transfer flavoprotein subunit beta)
- AMT (aminomethyltransferase)
- LDHB (lactate dehydrogenase B)
- HADH (hydroxyacyl-CoA dehydrogenase)
- SFXN1 (sideroflexin 1)
- ACAA2 (acetyl-CoA acyltransferase 2)
- OAT (ornithine aminotransferase)
- SLC25A44 (solute carrier family 25 member 44)
- IVD (isovaleryl-CoA dehydrogenase)
- BCKDK (branched chain keto acid dehydrogenase kinase)
- AGXT2 (alanine--glyoxylate aminotransferase 2)
- ETFDH (electron transfer flavoprotein dehydrogenase)
- ECHS1 (enoyl-CoA hydratase, short chain 1)
- ACADSB (acyl-CoA dehydrogenase short/branched chain)
- MAOB (monoamine oxidase B)
- GLYAT (glycine-N-acyltransferase)
- GCSH (glycine cleavage system protein H)
- PRODH (proline dehydrogenase 1)
- GLS (glutaminase)
- PRODH2 (proline dehydrogenase 2)
- HIBCH (3-hydroxyisobutyryl-CoA hydrolase)
- GOT2 (glutamic-oxaloacetic transaminase 2)
- AKR7A2 (aldo-keto reductase family 7 member A2)
- SLC25A12 (solute carrier family 25 member 12)
- NAGS (N-acetylglutamate synthase)
- GLS2 (glutaminase 2)
- ALDH5A1 (aldehyde dehydrogenase 5 family member A1)
- GLDC (glycine decarboxylase)
- HSD17B10 (hydroxysteroid 17-beta dehydrogenase 10)
- HADHA (hydroxyacyl-CoA dehydrogenase trifunctional multienzyme complex subunit alpha)
- SLC25A38 (solute carrier family 25 member 38)
- DBT (dihydrolipoamide branched chain transacylase E2)
- DLST (dihydrolipoamide S-succinyltransferase)
- AGMAT (agmatinase (putative))
- AADAT (aminoadipate aminotransferase)
- SHMT2 (serine hydroxymethyltransferase 2)
- PYCR1 (pyrroline-5-carboxylate reductase 1)
- ALDH4A1 (aldehyde dehydrogenase 4 family member A1)
- PPM1K (protein phosphatase, Mg2+/Mn2+ dependent 1K)
- ADHFE1 (alcohol dehydrogenase iron containing 1)
- DHTKD1 (dehydrogenase E1 and transketolase domain containing 1)
- ABAT (4-aminobutyrate aminotransferase)
- PYCR2 (pyrroline-5-carboxylate reductase 2)
- ASPNAT (aspartate N-acetyltransferase)
- ACAD8 (acyl-CoA dehydrogenase family member 8)
- AUH (AU RNA binding methylglutaconyl-CoA hydratase)

Nucleotide (40):
SLC25A36, SLC25A5, SLC25A24, TK2, GUK1, NUDT9, SUCLG1, DTYMK, NT5DC2, CKMT1B, AK4, SUCLA2, PPA2, SLC25A31, NT5M, NUDT5, CKMT1A, HINT1, FHIT, AK2, SLC25A4, DUT, SLC25A23, SLC25A6, DGUOK,
SLC25A41, NME4, NUDT2, GATM, NME3, SLC25A33, DHODH, NME6, SUCLG2, SLC25A25, PAICS, ANTKMT, CMPK2, AK3, CKMT2

Lipid (123):
ACAA1 ACAA2 ACACA ACACB ACAD10 ACAD11 ACADL ACADM ACADS ACADSB ACADVL ACAT1 ACOT11 ACOT13 ACOT2 ACOT7 ACOT9 ACP6 ACSF2 ACSF3 ACSL1 ACSL6 ACSM1 ACSM2A ACSM2B
ACSM3 ACSM4 ACSM5 ACSS1 ACSS3 AGK AGPAT4 AGPAT5 AMACR CBR4 CHPT1 CPT1A CPT1B CPT1C CPT2 CRAT CRLS1 CROT CYB5R3 CYP11A1 CYP11B1 CYP11B2 CYP27A1 DBI DECR1
DHRS1 ECH1 ECHDC1 ECHS1 ECI1 ECI2 EHHADH EPHX2 ETFA ETFB ETFDH FABP1 FASN FDPS FDX1 FDXR GCSH GPAM GPAT2 HADH HADHA HADHB HAO2 HINT2 HSD17B10
HSD17B4 HSD17B8 HTD2 IDI1 LACTB LIAS LIPT1 LIPT2 LYPLA1 LYPLAL1 MCAT MCEE MECR MGST3 MLYCD MMUT NDUFAB1 OSBPL1A OXSM PCCA PCCB PGS1 PHYH PISD PLD6
PLSCR3 PNPLA8 PRDX6 PRELID1 PRELID3A PRELID3B PTGES2 PTGR3 PTPMT1 SCP2 SERAC1 SLC25A1 SLC25A20 SPHK2 SPTLC2 STAR STARD7 TAFAZZIN TAMM41 THEM4 THEM5 TRIAP1 TSPO

Vitamin (49):
ACACA, ACACB, AKR1B10, ALDH1L1, ALDH1L2, ALDH7A1, AMT, BCO2, CHDH, CYP24A1, CYP27B1, DHRS4, DMGDH, ETFA, ETFB, ETFDH, FDX1, FDXR, FLAD1, FPGS, GLRX2, GTPBP3, MCCC1, MMAA, MMAB,
MMADHC, MMUT, MTFMT, MTHFD1L, MTHFD2, MTHFD2L, MTHFS, MTO1, PC, PCCA, PLPBP, PNPO, QDPR, RDH13, RDH14, RFK, SARDH, SFXN1, SFXN3, SHMT2, SLC25A19, SLC25A32, SLC25A38, TXN2

Detoxification (51):
- GSTZ1 (glutathione S-transferase zeta 1)
- NIT1 (nitrilase 1)
- CBR3 (carbonyl reductase 3)
- CYB5B (cytochrome b5 type B)
- GSTK1 (glutathione S-transferase kappa 1)
- MGST1 (microsomal glutathione S-transferase 1)
- PRDX6 (peroxiredoxin 6)
- MAOA (monoamine oxidase A)
- AKR7A2 (aldo-keto reductase family 7 member A2)
- ACSM2A (acyl-CoA synthetase medium chain family member 2A)
- GPX1 (glutathione peroxidase 1)
- SOD2 (superoxide dismutase 2)
- DHRS2 (dehydrogenase/reductase 2)
- MPST (mercaptopyruvate sulfurtransferase)
- PRDX3 (peroxiredoxin 3)
- ALDH1B1 (aldehyde dehydrogenase 1 family member B1)
- MTARC2 (mitochondrial amidoxime reducing component 2)
- MSRA (methionine sulfoxide reductase A)
- TXN2 (thioredoxin 2)
- CAT (catalase)
- AIFM2 (AIF family member 2, ferroptosis suppressor)
- GSR (glutathione-disulfide reductase)
- MSRB3 (methionine sulfoxide reductase B3)
- MAOB (monoamine oxidase B)
- BPHL (biphenyl hydrolase like)
- NIT2 (nitrilase family member 2)
- MSRB2 (methionine sulfoxide reductase B2)
- AKR1B10 (aldo-keto reductase family 1 member B10)
- PRDX5 (peroxiredoxin 5)
- CYB5R3 (cytochrome b5 reductase 3)
- TXNRD1 (thioredoxin reductase 1)
- GPX4 (glutathione peroxidase 4)
- ABHD10 (abhydrolase domain containing 10, depalmitoylase)
- PRXL2A (peroxiredoxin like 2A)
- GLRX2 (glutaredoxin 2)
- GLYAT (glycine-N-acyltransferase)
- ALDH3A2 (aldehyde dehydrogenase 3 family member A2)
- PRDX2 (peroxiredoxin 2)
- MTARC1 (mitochondrial amidoxime reducing component 1)
- PRDX4 (peroxiredoxin 4)
- SELENOO (selenoprotein O)
- ALDH9A1 (aldehyde dehydrogenase 9 family member A1)
- ACSM5 (acyl-CoA synthetase medium chain family member 5)
- ALDH7A1 (aldehyde dehydrogenase 7 family member A1)
- ALDH2 (aldehyde dehydrogenase 2 family member)
- TST (thiosulfate sulfurtransferase)
- EPHX2 (epoxide hydrolase 2)
- TXNRD2 (thioredoxin reductase 2)
- HAGH (hydroxyacylglutathione hydrolase)
- SOD1 (superoxide dismutase 1)
- OXR1 (oxidation resistance 1)

Sulfur (11):
- TST (thiosulfate sulfurtransferase)
- GOT2 (glutamic-oxaloacetic transaminase 2)
- MSRA (methionine sulfoxide reductase A)
- MPST (mercaptopyruvate sulfurtransferase)
- TSTD1 (thiosulfate sulfurtransferase like domain containing 1)
- SUOX (sulfite oxidase)
- MSRB2 (methionine sulfoxide reductase B2)
- SQOR (sulfide quinone oxidoreductase)
- SLC25A30 (solute carrier family 25 member 30)
- SLC25A14 (solute carrier family 25 member 14)
- ETHE1 (ETHE1 persulfide dioxygenase)

Mitochondrial pathway: Metabolism
Parent terms: is a MitoCarta3.0 mitochondrial proteome
Child terms with annotated genes: Metals and cofactors (122); Electron carriers (15); Carbohydrate metabolism (73); Amino acid metabolism (90); Nucleotide metabolism (40); Lipid metabolism (123); Vitamin metabolism (49); Detoxification (51); Sulfur metabolism (11)
